Scrophulein (cpd17874) in ModelSEED biochemistry

formula C17H13O6, charge -1; SMILES COc1cc2oc(-c3ccc(O)cc3)cc(=O)c2c([O-])c1OC; InChIKey ZIIAJIWLQUVGHB-UHFFFAOYSA-M

Synonyms: 4',5-dihydroxy-6,7-dimethoxyflavone; 6,7-dimethoxyscutellarein; 7-Methylcapillarisin; 7-methylcapillarisin; Cirsimaritin; cirsimaritin

KEGG C17785; MetaCyc CPD-16765

Formed in:
- S-Adenosyl-L-methionine + 5,6-dihydroxy-2-(4-hydroxyphenyl)-7-methoxy-4H-1-benzopyran-4-one <=> S-Adenosyl-homocysteine + H+ + Scrophulein (rxn46800)
Consumed in:
- S-Adenosyl-L-methionine + Scrophulein <=> S-Adenosyl-homocysteine + H+ + 4H-1-Bbenzopyran-4-one, 5-hydroxy-6,7-dimethoxy-2-(4-methoxyphenyl)- (rxn43394)